Source: MetaCyc pathway diagram

Processes:
1. an agarose + H2O => neoagarotetraose + neoagarohexaose
   catalysed by: AgaA
2. neoagarohexaose + H2O => agaropentaose + 3,6-anhydro-α-L-galactopyranose
   catalysed by: AhgA
3. an agarose + H2O => neoagarotetraose + neoagarobiose
   catalysed by: AgaB
4. H2O + neoagarotetraose => agarotriose + 3,6-anhydro-α-L-galactopyranose
   catalysed by: AhgA
5. neoagarobiose + H2O => 3,6-anhydro-α-L-galactopyranose + D-galactopyranose
   catalysed by: AhgA
6. H2O + a porphyran => α-L-galactopyranose-6-sulfate-(1,3)-β-D-galactose + a neoagaro-oligosaccharide
   catalysed by: PorB; PorA

This is the pathway porphyran degradation

Identifier: PWY-6815
